Type: microRNA
Organism: Homo sapiens

Targets:
[this microRNA] represses the expression of SPRED1 by post transcriptional regulation. PMID 25945589
[this microRNA] represses the expression of SPRY1 by post transcriptional regulation. PMID 25945589

Regulator: hsa-mir-132-3p
Identifier: URS00006054DA_9606